MNXR184503: reaction in the MetaNetX namespace

Reaction: (22S)-22-hydroxycampest-4-en-3-one + Flavin + H2O = Reduced flavin + campest-4-en-3-one + O2
Not balanced or not checked.

The same reaction in each source database:
- ModelSEED rxn42242: O2 + Campest-4-en-3-one + Reduced flavin = H2O + H+ + Flavin + 22alpha-Hydroxy-campest-4-en-3-one
